Caption: Therapeutic targets in SARS-CoV-2 infection. Antiviral drugs target the essential steps for viral infection. ACE2 blockers, TMPRSS2 inhibitor, and neutralizing antibodies disrupt the binding of SARS-CoV-2 to ACE2 and other protein acceptors. Chloroquine and Hydroxychloroquine suppress the endocytosis process. Remdesivir, Molnupiravir and Paxlovid inhibit viral replication. JAK-STAT signaling pathway inhibitors, corticosteroids, and recombinant agonists and antagonists of cytokines and interferons serve as immunosuppressants to modulate the cytokine storm induced by the hyper-activation of the immune system.
Paper: Pharmacological therapies and drug development targeting SARS-CoV-2 infection. Yizhou Jiang, et al. Cytokine Growth Factor Rev. 2022 Oct 13 ;68:13-24. PMC9558743, F2
Pathway figure: Pharmacological therapies and drug development targeting SARS-CoV-2 infection
